One subsystem of Ankrah2021 - Genome scale metabolic model of Drosophila gut microbe Lactobacillus plantarum (BioModels MODEL2002040006), a genome-scale metabolic model of Lactiplantibacillus plantarum: 2 reactions and 2 genes.

reaction | equation | compartment | EC | gene rule | PMID
AEPPT | (2-Aminoethyl)phosphonate + Pyruvate => L-Alanine + Phosphonoacetaldehyde | cytoplasm | 2.6.1.37 | LpDm1_0810 | -
PACTH | H2O + Phosphonoacetaldehyde => Acetaldehyde + Phosphate | cytoplasm | 3.11.1.1 | LpDm1_0809 | -

Subsystem: Phosphonate and phosphinate metabolism